Curated chemical-gene interactions, Comparative Toxicogenomics Database
Organism: Rattus norvegicus

The compound results in increased activity of protein:
- Nr1i2 (PMID 15718292)

Compound: Cholestanols (MeSH D002777)
